Caption: Biosynthetic pathway for the production of valine, acetoin, and isobutyric acid. AHAS, acetohydroxyacid synthase; AHAIR, acetohydroxyacid isomeroreductase; ALDC, α-acetolactate decarboxylase; KeLrp, leucine-responsive regulatory protein in K. europaeus.
Paper: Effective Trapping of Fruit Flies with Cultures of Metabolically Modified Acetic Acid Bacteria. Yuri Ishii, et al. Appl Environ Microbiol. 2015 Apr;81(7):2265-2273. PMC4357926, F1
Pathway figure: Biosynthetic pathway for the production of valine, acetoin, and isobutyric acid
